Pathway figure: Lactate in Inflammatory Processes: Friend or Foe
Paper: Role of Lactate in Inflammatory Processes: Friend or Foe. Carolina Manosalva, et al. Front Immunol. 2021;12:808799. PMC8795514, F3

Caption: Proposed lactate signaling pathways. Endothelial cells . Lactate activates NF-κB pathway through the formation of reactive oxygen species (ROS). Lactate-induced HIF-1α stability is dependent on prolyl-hydroxylase (PHD). Neutrophils . Lactate induces NETosis through MCT1-dependent PAD4 activation and glycolysis. Macrophages. Lactate has an anti-inflammatory effect through the activation of the GPR81 receptor and the inhibition of the inflammasome and the NF-κB pathway. Lymphocytes . Lactate induces IL-17 expression in a MCT1-dependent manner and decreases migration through indirect inhibition of glycolysis. FLS . Lactate regulates the expression of pro-inflammatory cytokines through MAPK and NF-κB pathways dependent on lactate input by MCT1. Created with BioRender.com.
